Hydrogen Peroxide
Caenorhabditis elegans, Comparative Toxicogenomics Database, MeSH D006861

Hydrogen Peroxide results in decreased expression of protein:
- gst-4, sod-3 (PMID 39367589)

Interactions in context:
- decan-4-olide inhibits the reaction [Hydrogen Peroxide results in decreased expression of GST-4 protein] (PMID 39367589)
- decan-4-olide inhibits the reaction [Hydrogen Peroxide results in decreased expression of SOD-3 protein] (PMID 39367589)

Effects on cell and tissue processes:
- Hydrogen Peroxide affects determination of adult lifespan, in Tissues (PMID 30077708)
- [Hydrogen Peroxide affects determination of adult lifespan] which results in increased negative regulation of multicellular organismal process, in Tissues (PMID 30077708)
- Plant Extracts inhibits the reaction [Hydrogen Peroxide affects determination of adult lifespan], in Tissues (PMID 30077708)
- Plant Extracts inhibits the reaction [[Hydrogen Peroxide affects determination of adult lifespan] which results in increased negative regulation of multicellular organismal process], in Tissues (PMID 30077708)
- [[sodium arsenite results in increased abundance of arsenite] which affects hydrogen peroxide metabolic process] which results in increased export of Hydrogen Peroxide, in Extracellular Space (PMID 23534459)
- Hydrogen Peroxide results in increased negative regulation of multicellular organismal process, in Tissues (PMID 30077708)
- Plant Extracts inhibits the reaction [Hydrogen Peroxide results in increased negative regulation of multicellular organismal process], in Tissues (PMID 30077708)
- Hydrogen Peroxide results in increased negative regulation of oviposition, in Tissues (PMID 30077708)
- Plant Extracts inhibits the reaction [Hydrogen Peroxide results in increased negative regulation of oviposition], in Tissues (PMID 30077708)
- decan-4-olide inhibits the reaction [Hydrogen Peroxide results in increased negative regulation of pharyngeal pumping], in Pharynx, Pharyngeal Muscles (PMID 39367589)
- Hydrogen Peroxide results in increased negative regulation of pharyngeal pumping, in Pharynx, Pharyngeal Muscles (PMID 39367589)
- decan-4-olide inhibits the reaction [Hydrogen Peroxide results in increased negative regulation of reactive oxygen species biosynthetic process], in Body Regions (PMID 39367589)
- Hydrogen Peroxide results in increased negative regulation of reactive oxygen species biosynthetic process, in Body Regions (PMID 39367589)
- Hydrogen Peroxide results in increased positive regulation of reactive oxygen species biosynthetic process, in Tissues (PMID 30077708)
- Plant Extracts inhibits the reaction [Hydrogen Peroxide results in increased positive regulation of reactive oxygen species biosynthetic process], in Tissues (PMID 30077708)
- Hydrogen Peroxide results in increased protein oxidation, in Tissues (PMID 30077708)
- Plant Extracts inhibits the reaction [Hydrogen Peroxide results in increased protein oxidation], in Tissues (PMID 30077708)
- [bisphenol A results in decreased response to oxidative stress] which results in decreased susceptibility to Hydrogen Peroxide, in Embryo, Nonmammalian (PMID 34474090)
- [bisphenol F results in increased response to oxidative stress] which results in increased susceptibility to Hydrogen Peroxide, in Embryo, Nonmammalian (PMID 34474090)
- [bisphenol S results in increased response to oxidative stress] which results in increased susceptibility to Hydrogen Peroxide, in Embryo, Nonmammalian (PMID 34474090)
